Reaction: 1,2-Diacyl-sn-glycerol(16:1(9Z)/14:0) (MNXM1091519) + Phosphatidylethanolamine(18:2(9Z,12Z)/16:0) (MNXM1093889) = 1-18:2(9Z,12Z)-2-lysophosphatidylethanolamine (MNXM1091656) + Triacylglycerol (16:1(9Z)/14:0/16:0) (MNXM1094186)
Not balanced or not checked.
Compounds:
- 1,2-Diacyl-sn-glycerol(16:1(9Z)/14:0) (MNXM1091519; biggM:12dgr1619Z140)
- Phosphatidylethanolamine(18:2(9Z,12Z)/16:0) (MNXM1093889; biggM:pe182n6160)
- 1-18:2(9Z,12Z)-2-lysophosphatidylethanolamine (MNXM1091656; biggM:1agpe182)
- Triacylglycerol (16:1(9Z)/14:0/16:0) (MNXM1094186; biggM:tag1619Z140160)

The same reaction in each source database:
- BiGG: 1-18:2(9Z,12Z)-2-lysophosphatidylethanolamine + Triacylglycerol (16:1(9Z)/14:0/16:0) = 1,2-Diacyl-sn-glycerol(16:1(9Z)/14:0) + Phosphatidylethanolamine(18:2(9Z,12Z)/16:0)

Names: Phospholipid: diacylglycerol acyltransferase (16:1(9Z)/14:0/16:0)

Source identifiers: BiGG PLDAGAT_HDE_MYRS_PALM_PE_16_c
MetaNetX MNXR161466
